Kinetic measurements of one enzymatic reaction
Bacillus subtilis: D-chiro-inositol 1-dehydrogenase (EC 1.1.1.369), iolG (P26935). Source: Probing the promiscuous active site of myo-inositol dehydrogenase using synthetic substrates, homology modeling, and active site modification (PMID 17539607).
  - forward direction; rate law Michaelis-Menten; Km(D-chiro-Inositol) 0.037 ± 0.004 M

Reaction: NAD+ + D-chiro-Inositol <-> NADH + H+ + 2D-2,3,5/4,6-Pentahydroxycyclohexanone (SABIO-RK)